AR (androgen receptor) (part 1 of 9)
Homo sapiens, OmniPath curated transcription factor targets

Targets, with the resources that list them (6076):
- A4GNT: HTRIdb; PMID 20610535
- AADAC: HTRIdb; PMID 20610535
- AADACL4: HTRIdb; PMID 20610535
- AAGAB: HTRIdb; PMID 20610535
- AAK1: HTRIdb; PMID 20610535
- AASS: HTRIdb; PMID 20610535
- ABCA1 (ATP binding cassette subfamily A member 1): CollecTRI, ExTRI, HTRIdb, NTNU.Curated; PMID 15520169, 20610535
- ABCA10: HTRIdb; PMID 20610535
- ABCA12 (ATP binding cassette subfamily A member 12): HTRIdb; PMID 20610535
- ABCA2: HTRIdb; PMID 20610535
- ABCA4: HTRIdb; PMID 20610535
- ABCB11: HTRIdb; PMID 20610535
- ABCC1: HTRIdb; PMID 20610535
- ABCC12: HTRIdb; PMID 20610535
- ABCC2: HTRIdb; PMID 20610535
- ABCC3: CollecTRI, ExTRI, HTRIdb; PMID 23368743, 20610535
- ABCC4: CollecTRI, DoRothEA, ExTRI, HTRIdb, ReMap; PMID 16020662, 20610535
- ABCC5: HTRIdb; PMID 20610535
- ABCC8: HTRIdb; PMID 20610535
- ABCC9: HTRIdb; PMID 20610535
- ABCD2: HTRIdb; PMID 20610535
- ABCE1: CollecTRI, DoRothEA, DoRothEA-A, DoRothEA-reviews, HTRIdb; PMID 17721441, 20610535
- ABCF1: HTRIdb; PMID 20610535
- ABCG2: HTRIdb; PMID 20610535
- ABHD12: HTRIdb; PMID 20610535
- ABHD2: DoRothEA, HTRIdb, ReMap; PMID 20610535
- ABHD4: HTRIdb; PMID 20610535
- ABHD5 (abhydrolase domain containing 5, lysophosphatidic acid acyltransferase): HTRIdb; PMID 20610535
- ABHD6: HTRIdb; PMID 20610535
- ABI2: HTRIdb; PMID 20610535
- ABI3BP: HTRIdb; PMID 20610535
- ABL1: HTRIdb; PMID 20610535
- ABL2: HTRIdb; PMID 20610535
- ABLIM1: DoRothEA, HTRIdb, ReMap; PMID 20610535
- ABLIM3: HTRIdb; PMID 20610535
- ABR: HTRIdb; PMID 20610535
- ABTB2: HTRIdb; PMID 20610535
- ABTB3: HTRIdb; PMID 20610535
- ACACB: HTRIdb; PMID 20610535
- ACAD11 (acyl-CoA dehydrogenase family member 11): HTRIdb; PMID 20610535
- ACAD8: HTRIdb; PMID 20610535
- ACADM: HTRIdb; PMID 20610535
- ACAN: HTRIdb; PMID 20610535
- ACAP2: HTRIdb; PMID 20610535
- ACAT2: HTRIdb; PMID 20610535
- ACBD6: HTRIdb; PMID 20610535
- ACE: HTRIdb; PMID 20610535
- ACIN1: HTRIdb; PMID 20610535
- ACKR5: HTRIdb; PMID 20610535
- ACMSD (aminocarboxymuconate semialdehyde decarboxylase): HTRIdb; PMID 20610535
- ACO1: HTRIdb; PMID 20610535
- ACOT11: CollecTRI, ExTRI, HTRIdb; PMID 10318839, 20610535
- ACOT7: HTRIdb; PMID 20610535
- ACOT9: HTRIdb; PMID 20610535
- ACOX3: HTRIdb; PMID 20610535
- ACOXL (acyl-CoA oxidase like): DoRothEA, HTRIdb, ReMap; PMID 20610535
- ACP1: HTRIdb; PMID 20610535
- ACP3: CollecTRI, DoRothEA, DoRothEA-A, HTRIdb, IntAct, RegNetwork, TRED; PMID 20610535
- ACP4: HTRIdb; PMID 20610535
- ACP6: HTRIdb; PMID 20610535
- ACSL1: DoRothEA, HOCOMOCO, HTRIdb, RegNetwork, TRED; PMID 20610535
- ACSL3: HTRIdb; PMID 20610535
- ACSL4: HTRIdb; PMID 20610535
- ACSM5: HTRIdb; PMID 20610535
- ACSM6: HTRIdb; PMID 20610535
- ACSS2: HTRIdb; PMID 20610535
- ACTA1: CollecTRI, DoRothEA, HTRIdb, TRRUST; PMID 15623502, 20610535
- ACTBL2: HTRIdb; PMID 20610535
- ACTC1: HTRIdb; PMID 20610535
- ACTL8: HTRIdb; PMID 20610535
- ACTN1 (actinin alpha 1): HTRIdb; PMID 20610535
- ACTN4: HTRIdb; PMID 20610535
- ACTR1B: HTRIdb; PMID 20610535
- ACTR2: HTRIdb; PMID 20610535
- ACTR3: HTRIdb; PMID 20610535
- ACTRT3 (actin related protein T3): HTRIdb; PMID 20610535
- ACVR1: HTRIdb; PMID 20610535
- ACVR2B (activin A receptor type 2B): HTRIdb; PMID 20610535
- ACVRL1: HTRIdb; PMID 20610535
- ACYP1: HTRIdb; PMID 20610535
- ACYP2: HTRIdb; PMID 20610535
- ADAM10: HTRIdb; PMID 20610535
- ADAM12: HTRIdb; PMID 20610535
- ADAM17: HTRIdb; PMID 20610535
- ADAM19 (ADAM metallopeptidase domain 19): HTRIdb; PMID 20610535
- ADAM23 (ADAM metallopeptidase domain 23): HTRIdb; PMID 20610535
- ADAM9: CollecTRI, GEREDB, HTRIdb; PMID 17342749, 20610535
- ADAMTS1: HTRIdb; PMID 20610535
- ADAMTS12: HTRIdb; PMID 20610535
- ADAMTS14: HTRIdb; PMID 20610535
- ADAMTS15: HTRIdb; PMID 20610535
- ADAMTS16: HTRIdb; PMID 20610535
- ADAMTS17: HTRIdb; PMID 20610535
- ADAMTS18: HTRIdb; PMID 20610535
- ADAMTS19: HTRIdb; PMID 20610535
- ADAMTS4: DoRothEA, HTRIdb, RegNetwork, TRED; PMID 20610535
- ADAMTS5: HTRIdb; PMID 20610535
- ADAMTS6: HTRIdb; PMID 20610535
- ADAMTS7: HTRIdb; PMID 20610535
- ADAMTS9: HTRIdb; PMID 20610535
- ADAMTSL1: DoRothEA, HTRIdb, ReMap; PMID 20610535
- ADAMTSL3: HTRIdb; PMID 20610535
- ADAMTSL4: HTRIdb; PMID 20610535
- ADAMTSL4-AS1: HTRIdb; PMID 20610535
- ADAR: HTRIdb; PMID 20610535
- ADARB1: HTRIdb; PMID 20610535
- ADARB2: HTRIdb; PMID 20610535
- ADAT2 (adenosine deaminase tRNA specific 2): HTRIdb; PMID 20610535
- ADCY10: HTRIdb; PMID 20610535
- ADCY8: HTRIdb; PMID 20610535
- ADCY9: HTRIdb; PMID 20610535
- ADCYAP1R1: HTRIdb; PMID 20610535
- ADD1: HTRIdb; PMID 20610535
- ADD3: HTRIdb; PMID 20610535
- ADGB: HTRIdb; PMID 20610535
- ADGRA3: HTRIdb; PMID 20610535
- ADGRB2: HTRIdb; PMID 20610535
- ADGRE5 (adhesion G protein-coupled receptor E5): HTRIdb; PMID 20610535
- ADGRF1: HTRIdb; PMID 20610535
- ADGRF3: HTRIdb; PMID 20610535
- ADGRF5: HTRIdb; PMID 20610535
- ADGRG2: HTRIdb; PMID 20610535
- ADGRG6: DoRothEA, HTRIdb, ReMap; PMID 20610535
- ADGRG7: HTRIdb; PMID 20610535
- ADGRL3: HTRIdb; PMID 20610535
- ADGRV1: DoRothEA, HTRIdb, ReMap; PMID 20610535
- ADH5: HTRIdb; PMID 20610535
- ADH7: HTRIdb; PMID 20610535
- ADHFE1: HTRIdb; PMID 20610535
- ADIPOR1: DoRothEA, HTRIdb, RegNetwork, TRED; PMID 20610535
- ADK: HTRIdb; PMID 20610535
- ADM: CollecTRI, ExTRI, HTRIdb; PMID 16376459, 20610535
- ADNP: HTRIdb; PMID 20610535
- ADORA1: CollecTRI, ExTRI, HTRIdb; PMID 16987234, 20610535
- ADORA2A-AS1: HTRIdb; PMID 20610535
- ADORA2B: HTRIdb; PMID 20610535
- ADORA3: HTRIdb; PMID 20610535
- ADPRH: HTRIdb; PMID 20610535
- ADPRHL1: HTRIdb; PMID 20610535
- ADPRM: HTRIdb; PMID 20610535
- ADRA1B (adrenoceptor alpha 1B): HTRIdb; PMID 20610535
- ADRA1D: CollecTRI, ExTRI, HTRIdb; PMID 16964290, 20610535
- ADRA2A (adrenoceptor alpha 2A): HTRIdb; PMID 20610535
- ADRB2: CollecTRI, ExTRI, HTRIdb; PMID 9855630, 20610535
- ADSS2: HTRIdb; PMID 20610535
- ADTRP (androgen dependent TFPI regulating protein): HTRIdb; PMID 20610535
- AFAP1: HTRIdb; PMID 20610535
- AFAP1L2: HTRIdb; PMID 20610535
- AFDN: DoRothEA, HTRIdb, ReMap; PMID 20610535
- AFF1: DoRothEA, HTRIdb, ReMap; PMID 20610535
- AFF2: HTRIdb; PMID 20610535
- AFF3: DoRothEA, HTRIdb, ReMap; PMID 20610535
- AFG1L: HTRIdb; PMID 20610535
- AFG2A: HTRIdb; PMID 20610535
- AFG3L2: HTRIdb; PMID 20610535
- AFP: HTRIdb; PMID 20610535
- AGA: HTRIdb; PMID 20610535
- AGAP1: DoRothEA, HTRIdb, ReMap; PMID 20610535
- AGAP3: HTRIdb; PMID 20610535
- AGBL1: HTRIdb; PMID 20610535
- AGBL4: HTRIdb; PMID 20610535
- AGFG2 (ArfGAP with FG repeats 2): HTRIdb; PMID 20610535
- AGK: HTRIdb; PMID 20610535
- AGL: HTRIdb; PMID 20610535
- AGO2: HTRIdb; PMID 20610535
- AGPAT5: HTRIdb; PMID 20610535
- AGPS: HTRIdb; PMID 20610535
- AGTPBP1: HTRIdb; PMID 20610535
- AGXT2: HTRIdb; PMID 20610535
- AHCY: HTRIdb; PMID 20610535
- AHCYL1: HTRIdb; PMID 20610535
- AHDC1: HTRIdb; PMID 20610535
- AHI1: HTRIdb; PMID 20610535
- AHNAK: HTRIdb; PMID 20610535
- AHR: CollecTRI, ExTRI, HTRIdb; PMID 23689136, 20610535
- AHRR: HTRIdb; PMID 20610535
- AIDA: HTRIdb; PMID 20610535
- AIFM1 (apoptosis inducing factor mitochondria associated 1): HTRIdb; PMID 20610535
- AIG1: HTRIdb; PMID 20610535
- AJUBA: HTRIdb; PMID 20610535
- AK2: HTRIdb; PMID 20610535
- AK3: HTRIdb; PMID 20610535
- AK4: HTRIdb; PMID 20610535
- AK5: HTRIdb; PMID 20610535
- AKAP10: HTRIdb; PMID 20610535
- AKAP11: HTRIdb; PMID 20610535
- AKAP12: HTRIdb; PMID 20610535
- AKAP13: DoRothEA, HTRIdb, PAZAR, ReMap; PMID 20610535
- AKAP14: HTRIdb; PMID 20610535
- AKAP4: HTRIdb; PMID 20610535
- AKAP6 (A-kinase anchoring protein 6): DoRothEA, HTRIdb, ReMap; PMID 20610535
- AKAP7 (A-kinase anchoring protein 7): DoRothEA, HTRIdb, ReMap; PMID 20610535
- AKAP9 (A-kinase anchoring protein 9): HTRIdb; PMID 20610535
- AKIP1: HTRIdb; PMID 20610535
- AKIRIN1: HTRIdb; PMID 20610535
- AKIRIN2: HTRIdb; PMID 20610535
- AKNA: HTRIdb; PMID 20610535
- AKNAD1: HTRIdb; PMID 20610535
- AKR1B1: CollecTRI, DoRothEA, DoRothEA-A, ExTRI, HTRIdb, PAZAR, RegNetwork, TRED; PMID 17556390, 19760097, 20610535
- AKR1B10: HTRIdb; PMID 20610535
- AKR1C3: CollecTRI, DoRothEA, ExTRI, HOCOMOCO, SIGNOR, TRRUST; PMID 22971343, 23579488, 23995860
- AKT1: CollecTRI, DoRothEA, ExTRI, RegNetwork, TRED, TRRUST; PMID 11278645, 12063252, 12621049, 17896924, 18687691, 20589722, 22740037, 22970326
- AKT2: HTRIdb; PMID 20610535
- AKT3: HTRIdb; PMID 20610535
- ALCAM: DoRothEA, HTRIdb, ReMap; PMID 20610535
- ALDH1A1: HTRIdb; PMID 20610535
- ALDH1A2: DoRothEA, HTRIdb, ReMap; PMID 20610535
- ALDH1A3: CollecTRI, DoRothEA, HTRIdb, TRRUST; PMID 17526768, 20610535
- ALDH1B1: HTRIdb; PMID 20610535
- ALDH3A2: HTRIdb; PMID 20610535
- ALDH8A1 (aldehyde dehydrogenase 8 family member A1): HTRIdb; PMID 20610535
- ALDH9A1: HTRIdb; PMID 20610535
- ALG1: HTRIdb; PMID 20610535
- ALG10B: HTRIdb; PMID 20610535
- ALG14 (ALG14 UDP-N-acetylglucosaminyltransferase subunit): HTRIdb; PMID 20610535
- ALG1L2: HTRIdb; PMID 20610535
- ALG2: HTRIdb; PMID 20610535
- ALK: DoRothEA, HTRIdb, ReMap; PMID 20610535
- ALKAL2 (ALK and LTK ligand 2): HTRIdb; PMID 20610535
- ALKBH3: HTRIdb; PMID 20610535
- ALKBH8: HTRIdb; PMID 20610535
- ALMS1: HTRIdb; PMID 20610535
- ALOX15B: HTRIdb; PMID 20610535
- ALOX5AP: HTRIdb; PMID 20610535
- ALPK2: HTRIdb; PMID 20610535
- ALPL: HTRIdb; PMID 20610535
- ALS2 (alsin Rho guanine nucleotide exchange factor ALS2): HTRIdb; PMID 20610535
- AMACR: HTRIdb; PMID 20610535
- AMBRA1: HTRIdb; PMID 20610535
- AMH: DoRothEA, HTRIdb, RegNetwork, TRED; PMID 20610535
- AMIGO2: HTRIdb; PMID 20610535
- AMMECR1: HTRIdb; PMID 20610535
- AMN1: HTRIdb; PMID 20610535
- AMOTL1: DoRothEA, HTRIdb, ReMap; PMID 20610535
- AMOTL2: HTRIdb; PMID 20610535
- AMPD3: HTRIdb; PMID 20610535
- AMPH (amphiphysin): HTRIdb; PMID 20610535
- AMT (aminomethyltransferase): HTRIdb; PMID 20610535
- AMY2B: HTRIdb; PMID 20610535
- ANAPC1: HTRIdb; PMID 20610535
- ANAPC10: CollecTRI, DoRothEA, DoRothEA-A, DoRothEA-reviews, HTRIdb; PMID 17721441, 20610535
- ANAPC13: HTRIdb; PMID 20610535
- ANAPC16: HTRIdb; PMID 20610535
- ANAPC4: HTRIdb; PMID 20610535
- ANGPT1: ARACNe-GTEx, DoRothEA, HTRIdb, ReMap; PMID 20610535
- ANGPTL2: HTRIdb; PMID 20610535
- ANGPTL3: HTRIdb; PMID 20610535
- ANGPTL4 (angiopoietin like 4): DoRothEA, HTRIdb, RegNetwork, TRED; PMID 20610535
- ANK1 (ankyrin 1): HTRIdb; PMID 20610535
- ANK2 (ankyrin 2): HTRIdb; PMID 20610535
- ANK3: DoRothEA, HTRIdb, ReMap; PMID 20610535
- ANKDD1B: HTRIdb; PMID 20610535
- ANKFN1: DoRothEA, HTRIdb, ReMap; PMID 20610535
- ANKFY1: HTRIdb; PMID 20610535
- ANKH: DoRothEA, HTRIdb, ReMap; PMID 20610535
- ANKK1: HTRIdb; PMID 20610535
- ANKMY1: HTRIdb; PMID 20610535
- ANKRD1: HTRIdb; PMID 20610535
- ANKRD11: HTRIdb; PMID 20610535
- ANKRD13A: HTRIdb; PMID 20610535
- ANKRD13C (ankyrin repeat domain 13C): HTRIdb; PMID 20610535
- ANKRD13C-DT: HTRIdb; PMID 20610535
- ANKRD17: HTRIdb; PMID 20610535
- ANKRD2: HTRIdb; PMID 20610535
- ANKRD28: DoRothEA, HTRIdb, ReMap; PMID 20610535
- ANKRD29: HTRIdb; PMID 20610535
- ANKRD33B: HTRIdb; PMID 20610535
- ANKRD34A: HTRIdb; PMID 20610535
- ANKRD35: HTRIdb; PMID 20610535
- ANKRD36B: HTRIdb; PMID 20610535
- ANKRD37: HTRIdb; PMID 20610535
- ANKRD40: HTRIdb; PMID 20610535
- ANKRD44: DoRothEA, HTRIdb, ReMap; PMID 20610535
- ANKRD50: HTRIdb; PMID 20610535
- ANKRD54: HTRIdb; PMID 20610535
- ANKRD55: HTRIdb; PMID 20610535
- ANKRD60: HTRIdb; PMID 20610535
- ANKS1A: HTRIdb; PMID 20610535
- ANKS1B: DoRothEA, HOCOMOCO, HTRIdb, ReMap; PMID 20610535
- ANKUB1: HTRIdb; PMID 20610535
- ANO10: HTRIdb; PMID 20610535
- ANO4: HTRIdb; PMID 20610535
- ANO6: HTRIdb; PMID 20610535
- ANP32A: HTRIdb; PMID 20610535
- ANP32B: HTRIdb; PMID 20610535
- ANPEP (alanyl aminopeptidase, membrane): HTRIdb; PMID 20610535
- ANTXR1: HTRIdb; PMID 20610535
- ANTXR2: HTRIdb; PMID 20610535
- ANXA1: HTRIdb; PMID 20610535
- ANXA10: HTRIdb; PMID 20610535
- ANXA11: HTRIdb; PMID 20610535
- ANXA13: HTRIdb; PMID 20610535
- ANXA2: HTRIdb; PMID 20610535
- ANXA2R: HTRIdb; PMID 20610535
- ANXA3: HTRIdb; PMID 20610535
- ANXA4 (annexin A4): HTRIdb; PMID 20610535
- ANXA5: HTRIdb; PMID 20610535
- ANXA6: HTRIdb; PMID 20610535
- ANXA7: HTRIdb; PMID 20610535
- ANXA8: HTRIdb; PMID 20610535
- ANXA8L1: HTRIdb; PMID 20610535
- ANXA9: HTRIdb; PMID 20610535
- AOAH: HTRIdb; PMID 20610535
- AOPEP: HTRIdb; PMID 20610535
- AOX1: HTRIdb; PMID 20610535
- AP1AR: HTRIdb; PMID 20610535
- AP1B1: HTRIdb; PMID 20610535
- AP1M1: HTRIdb; PMID 20610535
- AP1S3 (adaptor related protein complex 1 subunit sigma 3): HTRIdb; PMID 20610535
- AP3D1: HTRIdb; PMID 20610535
- AP3S2: HTRIdb; PMID 20610535
- AP4E1: HTRIdb; PMID 20610535
- AP4S1 (adaptor related protein complex 4 subunit sigma 1): HTRIdb; PMID 20610535
- AP5S1: HTRIdb; PMID 20610535
- APAF1: HTRIdb; PMID 20610535
- APBA1: HTRIdb; PMID 20610535
- APBB2: HTRIdb; PMID 20610535
- APCDD1L (APC down-regulated 1 like): HTRIdb; PMID 20610535
- APCS: HTRIdb; PMID 20610535
- APH1B: HTRIdb; PMID 20610535
- APLF: HTRIdb; PMID 20610535
- APLNR: HTRIdb; PMID 20610535
- APLP2: HTRIdb; PMID 20610535
- APOB: DoRothEA, HTRIdb, RegNetwork, TRED; PMID 20610535
- APOBEC2: HTRIdb; PMID 20610535
- APOF: HTRIdb; PMID 20610535
- APOL6 (apolipoprotein L6): HTRIdb; PMID 20610535
- APOM: HTRIdb; PMID 20610535
- APOO: HTRIdb; PMID 20610535
- APOOL: HTRIdb; PMID 20610535
- APP: CollecTRI, DoRothEA, ExTRI, HTRIdb, ReMap; PMID 16987234, 20610535
- APPL1: CollecTRI, ExTRI, HTRIdb; PMID 12621049, 20610535
- APPL2: HTRIdb; PMID 20610535
- AQP11: HTRIdb; PMID 20610535
- AQP3: HTRIdb; PMID 20610535
- AR: CollecTRI, DoRothEA, ExTRI, FANTOM4, HTRIdb, IntAct, NTNU.Curated, RegNetwork, TRED; PMID 10325498, 10385425, 10551783, 11181525, 11299720, 11410519, 11585838, 11856748 and 101 more
- ARCN1: HTRIdb; PMID 20610535
- AREG: CollecTRI, DoRothEA, ExTRI, HTRIdb, NTNU.Curated, RegNetwork, TRED; PMID 23415714, 20610535
- AREL1: HTRIdb; PMID 20610535
- ARF1: HTRIdb; PMID 20610535
- ARF3: HTRIdb; PMID 20610535
- ARF4: HTRIdb; PMID 20610535
- ARFGAP3: HTRIdb; PMID 20610535
- ARFGEF2: HTRIdb; PMID 20610535
- ARFGEF3 (ARFGEF family member 3): DoRothEA, HTRIdb, PAZAR; PMID 20610535
- ARG1: CollecTRI, DoRothEA, SIGNOR, TRRUST; PMID 20711410
- ARG2: CollecTRI, DoRothEA, SIGNOR, TRRUST; PMID 20711410
- ARGLU1: HTRIdb; PMID 20610535
- ARHGAP10: DoRothEA, HTRIdb, ReMap; PMID 20610535
- ARHGAP11A: HTRIdb; PMID 20610535
- ARHGAP11B: HTRIdb; PMID 20610535
- ARHGAP12: HTRIdb; PMID 20610535
- ARHGAP15: HTRIdb; PMID 20610535
- ARHGAP17: HTRIdb; PMID 20610535
- ARHGAP18: HTRIdb; PMID 20610535
- ARHGAP21: HTRIdb; PMID 20610535
- ARHGAP22: HTRIdb; PMID 20610535
- ARHGAP23: HTRIdb; PMID 20610535
- ARHGAP24: DoRothEA, HTRIdb, ReMap; PMID 20610535
- ARHGAP25: HTRIdb; PMID 20610535
- ARHGAP26: DoRothEA, HTRIdb, ReMap; PMID 20610535
- ARHGAP29: HTRIdb; PMID 20610535
- ARHGAP31: HTRIdb; PMID 20610535
- ARHGAP35 (Rho GTPase activating protein 35): HTRIdb; PMID 20610535
- ARHGAP42: DoRothEA, HTRIdb, ReMap; PMID 20610535
- ARHGAP5: HTRIdb; PMID 20610535
- ARHGAP5-AS1: HTRIdb; PMID 20610535
- ARHGAP6: DoRothEA, HTRIdb, JASPAR, ReMap; PMID 20610535
- ARHGAP8: HTRIdb; PMID 20610535
- ARHGEF10: HTRIdb; PMID 20610535
- ARHGEF10L: HTRIdb; PMID 20610535
- ARHGEF12: HTRIdb; PMID 20610535
- ARHGEF18: HTRIdb; PMID 20610535
- ARHGEF2: DoRothEA, HTRIdb, PAZAR; PMID 20610535
- ARHGEF26: HTRIdb; PMID 20610535
- ARHGEF28 (Rho guanine nucleotide exchange factor 28): HTRIdb; PMID 20610535
- ARHGEF3: DoRothEA, HTRIdb, ReMap; PMID 20610535
- ARHGEF38: HTRIdb; PMID 20610535
- ARHGEF40: HTRIdb; PMID 20610535
- ARHGEF6: HTRIdb; PMID 20610535
- ARHGEF7: HTRIdb; PMID 20610535
- ARHGEF9: HTRIdb; PMID 20610535
- ARID1A: HTRIdb; PMID 20610535
- ARID1B: DoRothEA, HOCOMOCO, HTRIdb, ReMap; PMID 20610535
- ARID2: HTRIdb; PMID 20610535
- ARID3B: HTRIdb; PMID 20610535
- ARID4B (AT-rich interaction domain 4B): HTRIdb; PMID 20610535
- ARID5A: HTRIdb; PMID 20610535
- ARID5B: DoRothEA, HTRIdb, ReMap; PMID 20610535
- ARIH1: HTRIdb; PMID 20610535
- ARIH2: HTRIdb; PMID 20610535
- ARK2N: HTRIdb; PMID 20610535
- ARL13A: HTRIdb; PMID 20610535
- ARL15: HTRIdb; PMID 20610535
- ARL3: HTRIdb; PMID 20610535
- ARL4C: HTRIdb; PMID 20610535
- ARL6IP1: HTRIdb; PMID 20610535
- ARL6IP5: HTRIdb; PMID 20610535
- ARL8B (ARF like GTPase 8B): HTRIdb; PMID 20610535
- ARLN: HTRIdb; PMID 20610535
- ARMC12: DoRothEA, HTRIdb, IntAct; PMID 20610535
- ARMC2: HTRIdb; PMID 20610535
- ARMC8: HTRIdb; PMID 20610535
- ARMCX5: HTRIdb; PMID 20610535
- ARMH1: HTRIdb; PMID 20610535
- ARMH3: HTRIdb; PMID 20610535
- ARMH4: HTRIdb; PMID 20610535
- ARNT: HTRIdb; PMID 20610535
- ARNT2: HTRIdb; PMID 20610535
- ARPC2: HTRIdb; PMID 20610535
- ARPC5: HTRIdb; PMID 20610535
- ARPP21 (cAMP regulated phosphoprotein 21): HTRIdb; PMID 20610535
- ARRB1: HTRIdb; PMID 20610535
- ARRDC2: HTRIdb; PMID 20610535
- ARRDC3: HTRIdb; PMID 20610535
- ARRDC4: HTRIdb; PMID 20610535
- ARSB: HTRIdb; PMID 20610535
- ARSG: DoRothEA, HTRIdb, ReMap; PMID 20610535
- ARSJ: HTRIdb; PMID 20610535
- ARSL: HTRIdb; PMID 20610535
- ART3: HTRIdb; PMID 20610535
- ASAP1: DoRothEA, HTRIdb, ReMap; PMID 20610535
- ASAP2: HTRIdb; PMID 20610535
- ASAP3: HTRIdb; PMID 20610535
- ASB1: HTRIdb; PMID 20610535
- ASB13: HTRIdb; PMID 20610535
- ASB15 (ankyrin repeat and SOCS box containing 15): HTRIdb; PMID 20610535
- ASB3: HTRIdb; PMID 20610535
- ASB5: HTRIdb; PMID 20610535
- ASB7: HTRIdb; PMID 20610535
- ASCC2: HTRIdb; PMID 20610535
- ASCC3: HTRIdb; PMID 20610535
- ASH1L: HTRIdb; PMID 20610535
- ASIC2: HTRIdb; PMID 20610535
- ASIC3: HTRIdb; PMID 20610535
- ASIC4: HTRIdb; PMID 20610535
- ASIP: HTRIdb; PMID 20610535
- ASPH: HTRIdb; PMID 20610535
- ASPHD2: HTRIdb; PMID 20610535
- ASPM: HTRIdb; PMID 20610535
- ASRGL1: HTRIdb; PMID 20610535
- ASS1: HTRIdb; PMID 20610535
- ASTE1: HTRIdb; PMID 20610535
- ASTN1: HTRIdb; PMID 20610535
- ASTN2: DoRothEA, HTRIdb, ReMap; PMID 20610535
- ASXL1: HTRIdb; PMID 20610535
- ATAD2: CollecTRI, DoRothEA, ExTRI, NTNU.Curated, TRRUST; PMID 22771493
- ATAD2B: HTRIdb; PMID 20610535
- ATAD3B (ATPase family AAA domain containing 3B): HTRIdb; PMID 20610535
- ATAD3C: HTRIdb; PMID 20610535
- ATAT1: HTRIdb; PMID 20610535
- ATF2: HTRIdb; PMID 20610535
- ATF3: HTRIdb; PMID 20610535
- ATF4: HTRIdb; PMID 20610535
- ATF6: CollecTRI, DoRothEA, DoRothEA-A, DoRothEA-reviews, HTRIdb; PMID 17721441, 20610535
- ATF6B: HTRIdb; PMID 20610535
- ATF7: HTRIdb; PMID 20610535
- ATG13: HTRIdb; PMID 20610535
- ATG14: HTRIdb; PMID 20610535
- ATG3: HTRIdb; PMID 20610535
- ATG4B: HTRIdb; PMID 20610535
- ATG5: HTRIdb; PMID 20610535
- ATG7: HTRIdb; PMID 20610535
- ATL3: HTRIdb; PMID 20610535
- ATOH8: HTRIdb; PMID 20610535
- ATOSA: DoRothEA, HTRIdb, ReMap; PMID 20610535
- ATOX1: HTRIdb; PMID 20610535
- ATP10A: HTRIdb; PMID 20610535
- ATP10D (ATPase phospholipid transporting 10D (putative)): HTRIdb; PMID 20610535
- ATP11B (ATPase phospholipid transporting 11B (putative)): HTRIdb; PMID 20610535
- ATP11C: HTRIdb; PMID 20610535
- ATP13A2: HTRIdb; PMID 20610535
- ATP1A1: HTRIdb; PMID 20610535
- ATP1A2 (ATPase Na+/K+ transporting subunit alpha 2): HTRIdb; PMID 20610535
- ATP1A4: HTRIdb; PMID 20610535
- ATP1B1: HTRIdb; PMID 20610535
- ATP1B3: HTRIdb; PMID 20610535
- ATP1B4: HTRIdb; PMID 20610535
- ATP2A2: DoRothEA, HTRIdb, RegNetwork, TRED; PMID 20610535
- ATP2B2: HTRIdb; PMID 20610535
- ATP2B4: CollecTRI, DoRothEA, DoRothEA-A, DoRothEA-reviews, HTRIdb, JASPAR; PMID 17721441, 20610535
- ATP5F1D: HTRIdb; PMID 20610535
- ATP5F1E: HTRIdb; PMID 20610535
- ATP5MG: HTRIdb; PMID 20610535
- ATP5PB: HTRIdb; PMID 20610535
- ATP5PO: HTRIdb; PMID 20610535
- ATP6V0A1: HTRIdb; PMID 20610535
- ATP6V0B: HTRIdb; PMID 20610535
- ATP6V0D1 (ATPase H+ transporting V0 subunit d1): HTRIdb; PMID 20610535
- ATP6V1A: HTRIdb; PMID 20610535
- ATP6V1B2: HTRIdb; PMID 20610535
- ATP6V1G1: HTRIdb; PMID 20610535
- ATP6V1G3: HTRIdb; PMID 20610535
- ATP6V1H: HTRIdb; PMID 20610535
- ATP8A2: HTRIdb; PMID 20610535
- ATP8B1: HTRIdb; PMID 20610535
- ATP8B4: DoRothEA, HTRIdb, ReMap; PMID 20610535
- ATP9A: HTRIdb; PMID 20610535
- ATPAF2: HTRIdb; PMID 20610535
- ATR: HTRIdb; PMID 20610535
- ATRAID: HTRIdb; PMID 20610535
- ATRIP (ATR interacting protein): HTRIdb; PMID 20610535
- ATRNL1: DoRothEA, HTRIdb, JASPAR, ReMap; PMID 20610535
- ATXN1: HTRIdb; PMID 20610535
- ATXN10: HTRIdb; PMID 20610535
- ATXN2 (ataxin 2): HTRIdb; PMID 20610535
- ATXN7: HTRIdb; PMID 20610535
- ATXN7L1: DoRothEA, HTRIdb, ReMap; PMID 20610535
- AUH: HTRIdb; PMID 20610535
- AURKB: HTRIdb; PMID 20610535
- AUTS2: DoRothEA, HTRIdb, ReMap; PMID 20610535
- AVEN: HTRIdb; PMID 20610535
- AVL9 (AVL9 cell migration associated): HTRIdb; PMID 20610535
- AXL (AXL receptor tyrosine kinase): HTRIdb; PMID 20610535
- AZI2: HTRIdb; PMID 20610535
- AZIN2: HTRIdb; PMID 20610535
- B2M: HTRIdb; PMID 20610535
- B3GALNT2: HTRIdb; PMID 20610535
- B3GALT2: HTRIdb; PMID 20610535
- B3GALT4: HTRIdb; PMID 20610535
- B3GALT5: HTRIdb; PMID 20610535
- B3GAT1 (beta-1,3-glucuronyltransferase 1): HTRIdb; PMID 20610535
- B3GNT2: HTRIdb; PMID 20610535
- B3GNT5: HTRIdb; PMID 20610535
- B4GALT1: DoRothEA, HTRIdb, PAZAR; PMID 20610535
- B4GALT3: HTRIdb; PMID 20610535
- B4GALT4: HTRIdb; PMID 20610535
- B4GALT5: HTRIdb; PMID 20610535
- B9D1: HTRIdb; PMID 20610535
- BAALC: HTRIdb; PMID 20610535
- BABAM1: HTRIdb; PMID 20610535
- BABAM2: DoRothEA, DoRothEA-reviews, HTRIdb; PMID 20610535
- BACE1: HTRIdb; PMID 20610535
- BACE2: HTRIdb; PMID 20610535
- BACH1: HTRIdb; PMID 20610535
- BACH2: HTRIdb; PMID 20610535
- BAG2: HTRIdb; PMID 20610535
- BAG3: HTRIdb; PMID 20610535
- BAG4: HTRIdb; PMID 20610535
- BAIAP2: DoRothEA, HTRIdb, ReMap; PMID 20610535
- BAIAP2L1: HTRIdb; PMID 20610535
- BANK1: HTRIdb; PMID 20610535
- BANP (BTG3 associated nuclear protein): HTRIdb; PMID 20610535
- BARHL2: HTRIdb; PMID 20610535
- BASP1: HTRIdb; PMID 20610535
- BATF (basic leucine zipper ATF-like transcription factor): DoRothEA, HTRIdb, PAZAR; PMID 20610535
- BAZ1A (bromodomain adjacent to zinc finger domain 1A): HTRIdb; PMID 20610535
- BAZ2B: HTRIdb; PMID 20610535
- BBIP1 (BBSome interacting protein 1): HTRIdb; PMID 20610535
- BBS10: HTRIdb; PMID 20610535
- BBS5: HTRIdb; PMID 20610535
- BBS7: HTRIdb; PMID 20610535
- BBS9: HTRIdb; PMID 20610535
- BBX: DoRothEA, HTRIdb, ReMap; PMID 20610535
- BCAN: HTRIdb; PMID 20610535
- BCAP29: HTRIdb; PMID 20610535
- BCAR3: DoRothEA, HTRIdb, ReMap; PMID 20610535
- BCAS1: HTRIdb; PMID 20610535
- BCAS3: DoRothEA, HTRIdb, ReMap; PMID 20610535
- BCAT1: HTRIdb; PMID 20610535
- BCKDHB: HTRIdb; PMID 20610535
- BCKDK: HTRIdb; PMID 20610535
- BCL10: HTRIdb; PMID 20610535
- BCL2: CollecTRI, DoRothEA, ExTRI, HTRIdb, RegNetwork, TRED; PMID 11567031, 17655826, 23160675, 20610535
- BCL2L1: CollecTRI, ExTRI, HTRIdb; PMID 18196538, 21310825, 20610535
- BCL2L10: HTRIdb; PMID 20610535
- BCL2L11: HTRIdb; PMID 20610535
- BCL2L13: HTRIdb; PMID 20610535
- BCL2L14: HTRIdb; PMID 20610535
- BCL3: HTRIdb; PMID 20610535
- BCL6: HTRIdb; PMID 20610535
- BCL9: HTRIdb; PMID 20610535
- BCL9L: HTRIdb; PMID 20610535
- BCLAF1: HTRIdb; PMID 20610535
- BCOR: HTRIdb; PMID 20610535
- BCR (BCR activator of RhoGEF and GTPase): HTRIdb; PMID 20610535
- BDH1: HTRIdb; PMID 20610535
- BDH2: HTRIdb; PMID 20610535
- BDKRB1: HTRIdb; PMID 20610535
- BDKRB2: HTRIdb; PMID 20610535
- BDNF: HTRIdb; PMID 20610535
- BEND3: HTRIdb; PMID 20610535
- BEND6 (BEN domain containing 6): HTRIdb; PMID 20610535
- BEST1 (bestrophin 1): HTRIdb; PMID 20610535
- BEST2: HTRIdb; PMID 20610535
- BEST3 (bestrophin 3): HTRIdb; PMID 20610535
- BEX3: HTRIdb; PMID 20610535
- BFSP1: HTRIdb; PMID 20610535
- BFSP2 (beaded filament structural protein 2): HTRIdb; PMID 20610535
- BHLHE40: DoRothEA, HTRIdb, ReMap; PMID 20610535
- BICC1: DoRothEA, HTRIdb, ReMap; PMID 20610535
- BICD1: HTRIdb; PMID 20610535
- BICRAL: HTRIdb; PMID 20610535
- BID: HTRIdb; PMID 20610535
- BIN1: HTRIdb; PMID 20610535
- BIN3: HTRIdb; PMID 20610535
- BIRC2: HTRIdb; PMID 20610535
- BIRC3: HTRIdb; PMID 20610535
- BIRC6 (baculoviral IAP repeat containing 6): HTRIdb; PMID 20610535
- BIVM: HTRIdb; PMID 20610535
- BKGD: HTRIdb; PMID 20610535
- BLCAP: HTRIdb; PMID 20610535
- BLK: HTRIdb; PMID 20610535
- BLM: HTRIdb; PMID 20610535
- BLOC1S1: HTRIdb; PMID 20610535
- BLOC1S2: HTRIdb; PMID 20610535
- BLTP3B: HTRIdb; PMID 20610535
- BLZF1: HTRIdb; PMID 20610535
- BMAL2: HTRIdb; PMID 20610535
- BMERB1: HTRIdb; PMID 20610535
- BMF: DoRothEA, HTRIdb, IntAct; PMID 20610535
- BMP1: HTRIdb; PMID 20610535
- BMP2K: HTRIdb; PMID 20610535
- BMP6: HTRIdb; PMID 20610535
- BMP7: HTRIdb; PMID 20610535
- BMP8A: HTRIdb; PMID 20610535
- BMP8B: HTRIdb; PMID 20610535
- BMPER: HTRIdb; PMID 20610535
- BMPR1A: HTRIdb; PMID 20610535
- BMPR1B (bone morphogenetic protein receptor type 1B): DoRothEA, HTRIdb, ReMap; PMID 20610535
- BMPR2 (bone morphogenetic protein receptor type 2): HTRIdb; PMID 20610535
- BNC1: HTRIdb; PMID 20610535
- BNC2: DoRothEA, HTRIdb, ReMap; PMID 20610535
- BNIP3L: HTRIdb; PMID 20610535
- BOC: HTRIdb; PMID 20610535
- BOD1L1 (biorientation of chromosomes in cell division 1 like 1): HTRIdb; PMID 20610535
- BOLA2: HTRIdb; PMID 20610535
- BOLA3: HTRIdb; PMID 20610535
- BORA: HTRIdb; PMID 20610535
- BORCS7: HTRIdb; PMID 20610535
- BPGM: HTRIdb; PMID 20610535
- BPHL: HTRIdb; PMID 20610535
- BPTF: HTRIdb; PMID 20610535
- BRCC3: HTRIdb; PMID 20610535
- BRD10: HTRIdb; PMID 20610535
- BRD2: HTRIdb; PMID 20610535
- BRD4: HTRIdb; PMID 20610535
- BRINP2: HTRIdb; PMID 20610535
- BRINP3: HTRIdb; PMID 20610535
- BRMS1L: HTRIdb; PMID 20610535
- BROX: HTRIdb; PMID 20610535
- BRWD1: HTRIdb; PMID 20610535
- BSG: CollecTRI, DoRothEA, TRRUST; PMID 14633669
- BTBD1: HTRIdb; PMID 20610535
- BTBD19: HTRIdb; PMID 20610535
- BTBD3: HTRIdb; PMID 20610535
- BTBD9: HTRIdb; PMID 20610535
- BTC (betacellulin): HTRIdb; PMID 20610535
- BTD: CollecTRI, DoRothEA, DoRothEA-A, DoRothEA-reviews, HTRIdb; PMID 17721441, 20610535
- BTF3L4: HTRIdb; PMID 20610535
- BTG1: CollecTRI, DoRothEA, HTRIdb, SIGNOR, TRRUST; PMID 16281084, 20610535
- BTG2: CollecTRI, DoRothEA, ExTRI, HTRIdb, SIGNOR, TRRUST; PMID 16281084, 21172304, 20610535
- BTG3: HTRIdb; PMID 20610535
- BTLA: HTRIdb; PMID 20610535
- BTN3A2: HTRIdb; PMID 20610535
- BTRC: HTRIdb; PMID 20610535
- BYSL (bystin like): HTRIdb; PMID 20610535
- BZW2: HTRIdb; PMID 20610535
- C10orf55: HTRIdb; PMID 20610535
- C10orf62: HTRIdb; PMID 20610535
- C10orf67: HTRIdb; PMID 20610535
- C11orf16: HTRIdb; PMID 20610535
